Reaction: Phenanthrene + NADH + H+ + Oxygen <=> (+)-cis-3,4-Dihydrophenanthrene-3,4-diol + NAD+
KEGG reaction R05843

[Equation]
Phenanthrene + NADH + H+ + Oxygen <=> (+)-cis-3,4-Dihydrophenanthrene-3,4-diol + NAD+

[Compounds]
NAD+ (C00003, C21H28N7O14P2)
NADH (C00004, C21H29N7O14P2)
Oxygen (C00007, O2)
H+ (C00080, H)
(+)-cis-3,4-Dihydrophenanthrene-3,4-diol (C04468, C14H12O2)
Phenanthrene (C11422, C14H10)

[Substrate-product pairs]
NAD+ / NADH (RC00001)
(+)-cis-3,4-Dihydrophenanthrene-3,4-diol / Phenanthrene (RC00091)

[Pathways]
Polycyclic aromatic hydrocarbon degradation (map00624)
Metabolic pathways (map01100)
Microbial metabolism in diverse environments (map01120)
Degradation of aromatic compounds (map01220)

[Enzymes]
(EC 1.13.11.-)

[Orthologs]
PAH dioxygenase large subunit (nidA, K11943)
PAH dioxygenase small subunit (nidB, K11944)

[Comment]
phenathrene dioxygenase (EC1.13.11.-)
